# Bis(5'-adenosyl)-triphosphatase (gene FHIT, UniProt Q1KZG4, BMDBP00477)

Organism: Bos taurus
Type: enzyme
EC: 3.6.1.29, 3.9.1.-, 3.6.2.1, 2.7.7.51
General function: Nucleotide transport and metabolism
Specific function: Cleaves P(1)-P(3)-bis(5'-adenosyl) triphosphate (Ap3A) to yield AMP and ADP. Can also hydrolyze P(1)-P(4)-bis(5'-adenosyl) tetraphosphate (Ap4A), but has extremely low activity with ATP. Modulates transcriptional activation by CTNNB1 and thereby contributes to regulate the expression of genes essential for cell proliferation and survival, such as CCND1 and BIRC5. Plays a role in the induction of apoptosis via SRC and AKT1 signaling pathways. Inhibits MDM2-mediated proteasomal degradation of p53/TP53 and thereby plays a role in p53/TP53-mediated apoptosis. Induction of apoptosis depends on the ability of FHIT to bind P(1)-P(3)-bis(5'-adenosyl) triphosphate or related compounds, but does not require its catalytic activity. Functions as tumor suppressor (By similarity).

## Associated metabolites
Calcium; Magnesium; Cobalt; Manganese; ADP; Nickel; Cadmium